Pathway enrichment analysis of differentially expressed mRNAs targeted by differentially expressed miRNAs
Circulating miRNA-3552 as a Potential Biomarker for Ischemic Stroke in Rats. Litao Li, et al. Biomed Res Int. 2020;2020:4501393. PMC7381948, F5

Pathway enrichment analysis of differentially expressed mRNAs targeted by differentially expressed miRNAs. (a) Signaling pathways enriched by differentially expressed mRNAs targeted by differentially expressed miRNAs. (b) Differentially expressed mRNAs in p53 signaling pathway. (c) Differentially expressed mRNAs in apoptosis pathway. (d) Differentially expressed mRNAs in natural killer cell-mediated cytotoxicity pathway. Green or red stands for highly or lowly expressed mRNA in MCAO rat brain tissues, respectively.
